MNXR187401: reaction in the MetaNetX namespace

Reaction: (13S)-hydroperoxy-(9Z,11E)-octadecadienoate = (11Z)-etheroleate + H2O
Mass and charge balanced.
Compounds:
- (13S)-hydroperoxy-(9Z,11E)-octadecadienoate (MNXM1104179; chebi:57466), C18H31O4, charge -1, SMILES CCCCC[C@@H](/C=C/C=C\CCCCCCCC(=O)[O-])OO
- (11Z)-etheroleate (MNXM819044; metacycM:CPD-21302), C18H29O3, charge -1, SMILES CCCC/C=C/O/C=C\C=C/CCCCCCCC(=O)[O-]
- H2O (WATER; mnx:WATER), H2O, charge 0, SMILES [H]O[H]
EC numbers: 4.2.1.M21

The same reaction in each source database:
- MetaCyc RXN-19665: (13S)-HPODE => (11Z)-etheroleate + H2O
- ModelSEED rxn47357: 13(S)-HPODE = H2O + (11Z)-etheroleate
